A mathematical model


Rules and equations
- y = {0 + 2 * (time - 0) if time >= 0 and time < 1; 2 + (-1) * (time - 1) if time >= 1 and time < 2; 1 + 0.5 * (time - 2) if time >= 2 and time < 3; 1.5 + 1 * (time - 3) if time >= 3 and time < 4; 2.5 + 1 * (time - 4) if time >= 4 and time < 5; 3.5 if time >= 5; otherwise 0}
- z = {10 + (-5) * (time - 0) if time >= 0 and time < 1; 5 + (-2.5) * (time - 1) if time >= 1 and time < 2; 2.5 + (-1.25) * (time - 2) if time >= 2 and time < 3; 1.25 + (-0.65) * (time - 3) if time >= 3 and time < 4; 0.6 + (-0.3) * (time - 4) if time >= 4 and time < 5; 0.3 if time >= 5; otherwise 0}

This is Interpolation_linear (SBML model, repository matthiaskoenig/sbmlutils).



Data interpolator
Description
This is a SBML submodel for interpolation of spreadsheet data.
This file has been produced by Matthias Koenig.
Copyright © 2016-2020 sbmlutils.
Redistribution and use of any part of this model, with or without modification, are permitted provided that the following conditions are met:
Redistributions of this SBML file must retain the above copyright notice, this list of conditions and the following disclaimer.
Redistributions in a different form must reproduce the above copyright notice, this list of conditions and the following disclaimer in the documentation and/or other materials provided with the distribution.